Heroin metabolism
Homo sapiens pathway, WikiPathways WP2645
Classified as: xenobiotic metabolic pathway; heroin drug pathway; drug pathway

Pathway complementing the morphine metabolism pathway around heroin. The catalytic efficiency is substantially greater for CES2 (a.k.a. hCE-2) compared to other esterases.

How the pathway is wired:
- heroin is converted to 6-acetylmorphine (catalysed by CES2; PMID 20649590)
- heroin is converted to 6-acetylmorphine (catalysed by Pseudo-ChE (BCHE); PMID 16778732)
- heroin is converted to 6-acetylmorphine (catalysed by CES1; PMID 20649590)
- heroin is converted to morphine (Catalysis can take place nonenzymatically in the serum as well.; PMID 16778732)
- 6-acetylmorphine is converted to morphine (catalysed by CES2, CES1, Pseudo-ChE (BCHE); PMID 12773168, 16778732)
- morphine leads to [morphine metabolism]

Members (3): BCHE, CES1, CES2

Compounds: morphine (CHEBI:17303), heroin (CHEBI:27808), 6-acetylmorphine (PubChem-compound 5462507)

Linked pathways: morphine metabolism
Notes on components:
- Pseudo-ChE (BCHE): pseudocholinesterase; catalysation takes place in serum
- CES1: catalyzed in liver
- 6-acetylmorphine: 6-monoacetylmorphine
- CES2: catalyzed in liver; catalytic efficiency is substantially greater for hCE-2 compared to other esterases.
- Pseudo-ChE (BCHE): pseudocholinesterase
Literature for components:
- Pseudo-ChE (BCHE): PMID 16778732
- CES1: PMID 12773168
- CES2: PMID 16778732
References:
- Hatfield MJ et al. (2010) Biochemical and molecular analysis of carboxylesterase-mediated hydrolysis of cocaine and heroin. Br J Pharmacol. PMID 20649590
- Sawynok J (1986) The therapeutic use of heroin: a review of the pharmacological literature. Can J Physiol Pharmacol. PMID 2420426
- Redinbo MR et al. (2003) Human carboxylesterase 1: from drug metabolism to drug discovery. Biochem Soc Trans. PMID 12773168
- Maurer HH et al. (2006) Toxicokinetics of drugs of abuse: current knowledge of the isoenzymes involved in the human metabolism of tetrahydrocannabinol, cocaine, heroin, morphine, and codeine. Ther Drug Monit. PMID 16778732
- Milella MS et al. (2023) Heroin and its metabolites: relevance to heroin use disorder. Transl Psychiatry. PMID 37031205